Pathway: glycogen biosynthesis
Organism: Chlamydia muridarum (strain MoPn / Nigg)

Class: Glycan biosynthesis

Member: Glycogen synthase, gene glgA (TC_0181), UniProt Q9PLC3, EC 2.4.1.21
  [(1->4)-alpha-D-glucosyl](n) + ADP-alpha-D-glucose = [(1->4)-alpha-D-glucosyl](n+1) + ADP + H(+) [RHEA:18189]
  Function: Synthesizes alpha-1,4-glucan chains using ADP-glucose.
  Evidence for the pathway: by sequence model
Member: 1,4-alpha-glucan branching enzyme GlgB, gene glgB (TC_0257), UniProt Q9PL51, EC 2.4.1.18
  Transfers a segment of a (1->4)-alpha-D-glucan chain to a primary hydroxy group in a similar glucan chain.
  Evidence for the pathway: by sequence model
